L-serine biosynthesis in Shewanella denitrificans (strain OS217 / ATCC BAA-1090 / DSM 15013)

Class: Amino-acid biosynthesis

Sub-pathway: L-serine from 3-phospho-D-glycerate
Step 2 of 3: Phosphoserine aminotransferase, gene serC (Sden_1947), UniProt Q12MU6, EC 2.6.1.52
  O-phospho-L-serine + 2-oxoglutarate = 3-phosphooxypyruvate + L-glutamate [RHEA:14329]
  4-(phosphooxy)-L-threonine + 2-oxoglutarate = (R)-3-hydroxy-2-oxo-4-phosphooxybutanoate + L-glutamate [RHEA:16573]
  Cofactors: pyridoxal 5'-phosphate
  Location: Cytoplasm
  Evidence for the pathway: by sequence model
